Reaction: hexadecanoyl-CoA:NADP+ trans-2-oxidoreductase
KEGG reaction R01278
Also called: trans-Hexadec-2-enoyl-CoA reductase

Equation
Palmitoyl-CoA + NADP+ <=> trans-Hexadec-2-enoyl-CoA + NADPH + H+

Compounds
- NADPH (C00005, C21H30N7O17P3)
- NADP+ (C00006, C21H29N7O17P3)
- H+ (C00080, H)
- Palmitoyl-CoA (C00154, C37H66N7O17P3S)
- trans-Hexadec-2-enoyl-CoA (C05272, C37H64N7O17P3S)

Substrate-product pairs
- NADPH / NADP+ (RC00001)
- Palmitoyl-CoA / trans-Hexadec-2-enoyl-CoA (RC00052)

Pathways
- Fatty acid elongation (map00062)
- Metabolic pathways (map01100)
- Fatty acid metabolism (map01212)

Modules
- Fatty acid elongation in mitochondria (M00085)

Enzymes
- trans-2-enoyl-CoA reductase (NADPH) (EC 1.3.1.38)
- acyl-CoA dehydrogenase (NADP+) (EC 1.3.1.8)

Orthologs
- mitochondrial enoyl-[acyl-carrier protein] reductase / trans-2-enoyl-CoA reductase (MECR, NRBF1, K07512): human MECR; budding yeast ETR1; Arabidopsis AT3G45770
